Organism: Homo sapiens
Source: CollecTRI2
Regulator class: candidate transcription cofactor
Content: signed links from curated resources and from text mining of abstracts (ExTRI2); counts in brackets are statements of an increase or a decrease

Activated targets (181):
- ABCB1: ExTRI2 (11 up, 1 down); PMID 7647038, 12631622, 8101839, 11562428, 28212576, 23760062, 8556709, 9111066 and 4 more
- ABCB4: ExTRI2; PMID 9111066
- ADAMTS5: ExTRI2; PMID 32933893
- ADCY6: ExTRI2 (2 up, 0 down); PMID 15470083, 15683739
- AKT1: ExTRI2 (2 up, 0 down); PMID 23707634, 37117198
- ALPP: ExTRI2; PMID 18390540
- ANGPTL8: ExTRI2; PMID 26569053
- ANK1 (ankyrin 1): ExTRI2 (3 up, 0 down); PMID 18034874
- ANKRD2: ExTRI2; PMID 20442316
- ARID2: ExTRI2; PMID 32123303
- ARL4C: ExTRI2 (2 up, 0 down); PMID 34622442
- ATF3: ExTRI2; PMID 36563676
- BCL2: ExTRI2 (7 up, 3 down); PMID 18794803, 17629357, 23760062, 30382763, 17657738, 10383381, 11934900, 27890930
- BIRC5: ExTRI2; PMID 20807437
- BMP2: ExTRI2; PMID 18390540
- BRCC3: ExTRI2; PMID 17143545
- CALB2: ExTRI2; PMID 18410500
- CALCA: ExTRI2 (5 up, 2 down); PMID 18976650, 20718739, 18328477, 24824948, 16926634, 19491327, 14668716
- CCL11: ExTRI2; PMID 26557022
- CCL2: ExTRI2 (2 up, 1 down); PMID 18821707, 26811545, 18353977
- CCL20: ExTRI2 (2 up, 0 down); PMID 22013453
- CCL5: ExTRI2 (9 up, 0 down); PMID 29760190, 25523420, 22664104
- CCND1: ExTRI2 (6 up, 1 down); PMID 15754006, 11502738, 10843991, 21813464, 15560787, 32283113, 9111327
- CCR7: ExTRI2; PMID 11700037
- CD44: ExTRI2 (2 up, 0 down); PMID 11350063
- CD69: ExTRI2 (4 up, 0 down); PMID 8566003
- CDK20: ExTRI2; PMID 8173594
- CDKN1A: ExTRI2 (7 up, 1 down); PMID 9797142, 17295239, 10514521, 7698649, 25595558, 10400418, 9494119, 21632535
- CDKN2A: ExTRI2 (4 up, 0 down); PMID 32862732, 27385346, 32123303, 9494119
- CDKN2B (cyclin dependent kinase inhibitor 2B): ExTRI2 (3 up, 0 down); PMID 32862732, 27385346
- CDKN2B-AS1: ExTRI2 (2 up, 0 down); PMID 32862732
- CEBPB: ExTRI2 (2 up, 0 down); PMID 10652293, 31218101
- CREB1: ExTRI2; PMID 9422750
- CSF2: ExTRI2 (2 up, 0 down); PMID 15316530
- CXCL10: ExTRI2; PMID 17418381
- CXCL8 (C-X-C motif chemokine ligand 8): ExTRI2 (8 up, 1 down); PMID 16103156, 19297323, 10817569, 17537211, 26811545, 27803850, 14500470
- CYP19A1: ExTRI2; PMID 35433952
- DHFR: ExTRI2; PMID 8340392
- DMPK: ExTRI2; PMID 10869570
- DUSP1: ExTRI2 (2 up, 0 down); PMID 16709817
- EGFR (epidermal growth factor receptor): ExTRI2; PMID 19339632
- EGR1: ExTRI2 (17 up, 0 down); PMID 1332742, 1408148, 17911534, 11520792, 11502738, 37066428, 10205148, 10436166 and 2 more
- EGR2: ExTRI2 (3 up, 0 down); PMID 8340392
- EIF2AK2: ExTRI2 (2 up, 2 down); PMID 24166946, 23107224
- ELK1: ExTRI2 (4 up, 0 down); PMID 8996240, 26693052, 17724343, 11283246
- EPCAM: ExTRI2; PMID 29917164
- EPHB1: ExTRI2 (6 up, 0 down); PMID 12372950, 18243549, 9312182, 12006386
- EPHB2: ExTRI2; PMID 28489485
- ERBB2: ExTRI2; PMID 22447278
- ETV1: ExTRI2; PMID 8657129
- ETV5: ExTRI2; PMID 30835257
- FAS: ExTRI2 (2 up, 2 down); PMID 16365167, 12389631, 11934900
- FOS: ExTRI2 (15 up, 3 down); PMID 8625316, 8340392, 2122238, 31612616, 1363362, 9512670, 2556385, 7694498 and 7 more
- FOSL1: ExTRI2 (2 up, 0 down); PMID 26734995, 9858557
- FSHB: ExTRI2; PMID 14736735
- GADD45A: ExTRI2; PMID 7698649, 11525640
- GAST (gastrin): ExTRI2 (3 up, 0 down); PMID 29379775, 9154835
- GCH1: ExTRI2; PMID 36572150
- GSK3B: ExTRI2; PMID 17363508
- HBEGF: ExTRI2; PMID 9111309
- HDC: ExTRI2; PMID 9341140
- HIF1A: ExTRI2; PMID 19029826
- HMOX1: ExTRI2 (3 up, 0 down); PMID 34356353, 34799468
- HRH1: ExTRI2; PMID 21730054
- HSF1: ExTRI2 (2 up, 0 down); PMID 20630999
- HSPA5 (heat shock protein family A (Hsp70) member 5): ExTRI2; PMID 11719466
- HSPB2 (heat shock protein family B (small) member 2): ExTRI2; PMID 17949962
- HSPD1: ExTRI2; PMID 24166946
- ICAM1: ExTRI2 (2 up, 0 down); PMID 14762790, 21288261
- IFNA8: ExTRI2; PMID 32881988
- IFNG: ExTRI2; PMID 33537800
- IFNL1: ExTRI2; PMID 31690057
- IGF1: ExTRI2; PMID 20642578
- IL10: ExTRI2 (3 up, 0 down); PMID 15239095, 17462920, 16484370
- IL1A: ExTRI2; PMID 26811545
- IL1B: ExTRI2 (3 up, 0 down); PMID 7989771, 26811545, 16399631
- IL2: ExTRI2 (13 up, 0 down); PMID 8006597, 8223446, 9484798, 9234696, 8557975, 9514699, 10233737
- IL33 (interleukin 33): ExTRI2 (2 up, 0 down); PMID 29540860
- IL5: ExTRI2; PMID 15495158
- IL6: ExTRI2 (8 up, 1 down); PMID 33087182, 26811545, 26513016, 33537800, 27803850, 10202034, 18282094
- INS: ExTRI2 (2 up, 0 down); PMID 21817126
- ISL1: ExTRI2 (2 up, 0 down); PMID 38117455, 34713362
- ITGAM: ExTRI2; PMID 11099490
- ITGB2: ExTRI2; PMID 11099490
- ITPA: ExTRI2 (4 up, 0 down); PMID 15917225, 9657959, 17319155
- JUN (Jun proto-oncogene, AP-1 transcription factor subunit): ExTRI2 (8 up, 0 down); PMID 7937838, 12503187, 8084589, 15457447, 7602067, 9014218, 7970709
- JUNB: ExTRI2; PMID 9858557
- KCNJ10: ExTRI2; PMID 25975225
- KLF5: ExTRI2; PMID 19671674
- LDLR: ExTRI2 (7 up, 1 down); PMID 17945190, 25196457, 10508211, 9392422, 12190111, 8266036
- LGR5: ExTRI2; PMID 29917164
- LPL: ExTRI2; PMID 12149272
- MAOB (monoamine oxidase B): ExTRI2; PMID 11956220
- MAP1LC3B: ExTRI2; PMID 34513674
- MAP2K1: ExTRI2 (9 up, 0 down); PMID 9430728, 9380402, 8131746, 7935374, 8621729, 8394352, 21793567, 11948406 and 2 more
- MAP2K2: ExTRI2 (3 up, 0 down); PMID 9430728, 30382763, 8621729, 11948406
- MAP2K3: ExTRI2; PMID 31965002
- MAP2K7: ExTRI2 (14 up, 1 down); PMID 15711535, 8131746, 24746704, 12851216, 22292133, 18294816, 8621729, 11171046 and 5 more
- MAPK1: ExTRI2 (64 up, 6 down); PMID 8006597, 8969227, 26340260, 29970115, 26578388, 23221422, 7992057, 11551901 and 61 more
- MAPK13: ExTRI2; PMID 23878395
- MAPK3: ExTRI2 (5 up, 1 down); PMID 29150931, 12551923, 12406911, 20671279, 16407412, 9040011, 11221891
- MAPK7: ExTRI2 (2 up, 0 down); PMID 10531364, 26959608
- MAPK8 (mitogen-activated protein kinase 8): ExTRI2 (2 up, 0 down); PMID 10339476, 7992057
- MDK (midkine): ExTRI2 (7 up, 1 down); PMID 29970115, 8180183, 11579234, 8816498, 22826437, 7706312, 26683769, 9826444
- MGAT5: ExTRI2; PMID 11261840
- MIR210: ExTRI2; PMID 27983913
- MIR590: ExTRI2; PMID 32123831
- MITF: ExTRI2; PMID 25488359
- MMP1: ExTRI2 (6 up, 0 down); PMID 11259586, 9478967, 17031853
- MMP10: ExTRI2 (2 up, 0 down); PMID 22142512
- MMP13 (matrix metallopeptidase 13): ExTRI2 (2 up, 0 down); PMID 15457447, 21278254
- MMP2: ExTRI2 (5 up, 0 down); PMID 18374541, 29385302, 24036215, 28075447, 14993222
- MMP3: ExTRI2 (2 up, 0 down); PMID 29268768
- MMP9: ExTRI2 (12 up, 0 down); PMID 11315098, 21557327, 33228783, 21567393, 22138288, 24036215, 23994169, 28075447
- MSH3: ExTRI2; PMID 8340392
- MTOR: ExTRI2; PMID 17976640
- MUC2: ExTRI2; PMID 20198339
- MYC: ExTRI2 (4 up, 1 down); PMID 14654778, 32746883, 9119229, 16963252, 9014218, 19647225
- MYH14: ExTRI2; PMID 22209329
- MYL2: ExTRI2 (2 up, 0 down); PMID 7982977, 8589450
- MYOD1 (myogenic differentiation 1): ExTRI2; PMID 9553102
- MZF1: ExTRI2; PMID 34773072
- NFATC4: ExTRI2; PMID 11044444
- NFE2L2: ExTRI2 (2 up, 0 down); PMID 34799468, 29549478
- NGF: ExTRI2 (4 up, 0 down); PMID 24557415, 19942804
- NOS2: ExTRI2 (3 up, 0 down); PMID 19288477, 16436473
- NOS3: ExTRI2 (3 up, 0 down); PMID 23747947, 17329403, 12569550
- NPPA: ExTRI2 (3 up, 1 down); PMID 7982977, 11158304, 8589450, 24885948, 9761720
- NTRK1 (neurotrophic receptor tyrosine kinase 1): ExTRI2; PMID 24557415
- PAK1: ExTRI2 (2 up, 0 down); PMID 22096607, 23333386
- PCMT1: ExTRI2; PMID 19371592
- PCNA (proliferating cell nuclear antigen): ExTRI2; PMID 32283113
- PLA2G1B: ExTRI2 (2 up, 0 down); PMID 27977772, 8952891
- PLA2G2A: ExTRI2; PMID 19115385
- PLA2G4A: ExTRI2 (2 up, 0 down); PMID 10913368, 9366243
- PLAU (plasminogen activator, urokinase): ExTRI2 (5 up, 0 down); PMID 15653692, 8761947, 8570190, 9880324, 8547215
- POTEF: ExTRI2; PMID 2157161
- PPARD: ExTRI2; PMID 16367757
- PPIF: ExTRI2; PMID 26973251
- PPP3CA: ExTRI2; PMID 9832196
- PRDM1: ExTRI2 (2 up, 0 down); PMID 23054396, 22438909
- PRKCE: ExTRI2; PMID 23457043
- PTGS2: ExTRI2 (27 up, 0 down); PMID 19717011, 10809726, 20096264, 16810500, 10652293, 15567061, 26811545, 15470067 and 8 more
- PTHLH: ExTRI2; PMID 10749150
- RAC1: ExTRI2 (2 up, 1 down); PMID 20363326, 27105500, 20071600
- RFFL: ExTRI2; PMID 24114843
- RIPK2: ExTRI2; PMID 10559258
- RMDN3: ExTRI2; PMID 21972092
- RPS6KA1: ExTRI2 (2 up, 0 down); PMID 12912998, 8182145
- RPS6KA5: ExTRI2; PMID 27385346
- RPS6KB1: ExTRI2 (6 up, 1 down); PMID 31541523, 11940578, 17976640, 10226782
- SELE: ExTRI2 (3 up, 0 down); PMID 9837893, 12359742, 21288261
- SERPINE1: ExTRI2 (6 up, 0 down); PMID 20630999, 18796547
- SIGLEC15: ExTRI2; PMID 36614238
- SLC2A1: ExTRI2 (2 up, 0 down); PMID 10085148, 8144513
- SLC5A5: ExTRI2; PMID 10702801
- SNAI1 (snail family transcriptional repressor 1): ExTRI2 (2 up, 0 down); PMID 16274688
- SPI1: ExTRI2 (3 up, 0 down); PMID 29097117, 27101150, 31218101
- SPP1: ExTRI2 (2 up, 0 down); PMID 18390540, 15857938
- SPRED3: ExTRI2; PMID 33434946
- SPTAN1: ExTRI2; PMID 19950198
- STAT3: ExTRI2 (2 up, 0 down); PMID 12670499, 19647225
- TBC1D3: ExTRI2; PMID 18319245
- TG: ExTRI2; PMID 10702801
- TH: ExTRI2; PMID 8753867, 25936182
- TNF (tumor necrosis factor): ExTRI2 (9 up, 2 down); PMID 7989771, 20080962, 8790605, 33537800, 20601190, 17785857, 10417144, 18282094 and 1 more
- TNFRSF10B: ExTRI2; PMID 27222248
- TNFSF15: ExTRI2; PMID 27492902
- TNFSF4: ExTRI2; PMID 27492902
- TP53: ExTRI2 (2 up, 0 down); PMID 21239614, 12928149, 32123303
- TRAF1: ExTRI2 (2 up, 0 down); PMID 14981539
- TXLNA: ExTRI2; PMID 23816704
- TYK2: ExTRI2; PMID 37860832
- TYR: ExTRI2; PMID 25488359
- USP10: ExTRI2; PMID 30281322
- VCAM1: ExTRI2; PMID 21288261
- VEGFA: ExTRI2 (10 up, 0 down); PMID 14654920, 7540725, 7592779, 19029826, 16673205, 31353727, 26657770, 12646577
- VIM: ExTRI2; PMID 11023985, 28743511
- YBX1: ExTRI2; PMID 19590238
- ZHX2: ExTRI2 (2 up, 0 down); PMID 28146421, 15642359, 7730360
- ZNF354C: ExTRI2; PMID 16924233

Repressed targets (70):
- PCK2 (phosphoenolpyruvate carboxykinase 2, mitochondrial): ExTRI2; PMID 9452431
- STAT1 (signal transducer and activator of transcription 1): ExTRI2 (0 up, 2 down); PMID 16731929, 28468880
- KPNA4 (karyopherin subunit alpha 4): ExTRI2; PMID 28179530
- GATA1 (GATA binding protein 1): ExTRI2; PMID 24180487
- NFKB2 (nuclear factor kappa B subunit 2): ExTRI2; PMID 34513674
- CSTA (cystatin A): ExTRI2 (1 up, 4 down); PMID 12682854, 11451947
- ROCK2 (Rho associated coiled-coil containing protein kinase 2): ExTRI2; PMID 21303778
- TGFB1 (transforming growth factor beta 1): ExTRI2 (0 up, 2 down); PMID 30127380, 32132999
- SOX18 (SRY-box transcription factor 18): ExTRI2; PMID 23391722
- SYP (synaptophysin): ExTRI2; PMID 12851216
- HAVCR1 (hepatitis A virus cellular receptor 1): ExTRI2; PMID 30127380
- RET (ret proto-oncogene): ExTRI2; PMID 12406571
- MCAM (melanoma cell adhesion molecule): ExTRI2; PMID 26004137
- RPS6KA2 (ribosomal protein S6 kinase A2): ExTRI2; PMID 26940993
- PEBP1 (phosphatidylethanolamine binding protein 1): ExTRI2; PMID 10490027, 19367706, 36789691
- BRD2 (bromodomain containing 2): ExTRI2 (0 up, 2 down); PMID 35234137, 32484211
- BRAF (B-Raf proto-oncogene, serine/threonine kinase): ExTRI2 (1 up, 1 down); PMID 16537381, 14576068, 17143545
- STAT2 (signal transducer and activator of transcription 2): ExTRI2 (0 up, 3 down); PMID 30558110, 34340648, 29572905, 32778820, 28468880
- IFNA1 (interferon alpha 1): ExTRI2 (0 up, 2 down); PMID 28179530, 25211068
- USP42 (ubiquitin specific peptidase 42): ExTRI2; PMID 32123831
- ARAF (A-Raf proto-oncogene, serine/threonine kinase): ExTRI2; PMID 14576068
- CRP (C-reactive protein): ExTRI2; PMID 24319627
- RAP1A (RAP1A, member of RAS oncogene family): ExTRI2 (0 up, 2 down); PMID 16186804, 9760238
- ACTA2 (actin alpha 2, smooth muscle): ExTRI2; PMID 30127380
- CDKN1B (cyclin dependent kinase inhibitor 1B): ExTRI2 (1 up, 2 down); PMID 14654778, 9111327, 25932965, 12904306
- ACSL4 (acyl-CoA synthetase long chain family member 4): ExTRI2; PMID 20360933
- CHGA (chromogranin A): ExTRI2 (2 up, 3 down); PMID 12851216, 17889508, 15657590, 16603190, 18063082
- DCN (decorin): ExTRI2; PMID 10861206
- ASCL1 (achaete-scute family bHLH transcription factor 1): ExTRI2 (2 up, 4 down); PMID 8751579, 14668716, 20103603, 18063082, 20226902
- SLC29A1 (solute carrier family 29 member 1 (Augustine blood group)): ExTRI2; PMID 17941087
- BCL2L11 (BCL2 like 11): ExTRI2 (1 up, 3 down); PMID 27890930, 21673341
- STK3 (serine/threonine kinase 3): ExTRI2 (1 up, 5 down); PMID 15701972, 20212043, 20086174, 28677804, 20231902
- CTNNB1 (catenin beta 1): ExTRI2 (1 up, 1 down); PMID 17320529, 33443092
- TSPO (translocator protein): ExTRI2; PMID 20469933
- PLK1 (polo like kinase 1): ExTRI2; PMID 14737111
- EZR (ezrin): ExTRI2 (1 up, 1 down); PMID 16274688
- PRL (prolactin): ExTRI2; PMID 33248443
- FN1 (fibronectin 1): ExTRI2 (0 up, 2 down); PMID 11350063
- STIP1 (stress induced phosphoprotein 1): ExTRI2; PMID 24166946
- TBK1 (TANK binding kinase 1): ExTRI2 (1 up, 1 down); PMID 30530224
- SMOC1 (SPARC related modular calcium binding 1): ExTRI2; PMID 24166946
- E2F1 (E2F transcription factor 1): ExTRI2; PMID 9819434
- CASP3 (caspase 3): ExTRI2; PMID 10623640
- RELB (RELB proto-oncogene, NF-kB subunit): ExTRI2; PMID 19122653
- ANXA5 (annexin A5): ExTRI2; PMID 27488436
- CDH1 (cadherin 1): ExTRI2 (1 up, 1 down); PMID 16274688
- IFNB1 (interferon beta 1): ExTRI2 (0 up, 2 down); PMID 28179530, 32117232
- PLAUR (plasminogen activator, urokinase receptor): ExTRI2; PMID 11234878
- RIGI (RNA sensor RIG-I): ExTRI2; PMID 32117232
- YAP1 (Yes1 associated transcriptional regulator): ExTRI2 (1 up, 1 down); PMID 28677804, 28000790
- CALR (calreticulin): ExTRI2; PMID 24166946
- CASP1 (caspase 1): ExTRI2; PMID 11157055
- GGT1 (gamma-glutamyltransferase 1): ExTRI2; PMID 24319627
- PTK2 (protein tyrosine kinase 2): ExTRI2 (1 up, 1 down); PMID 20407018, 12117785
- SNAI2 (snail family transcriptional repressor 2): ExTRI2 (1 up, 2 down); PMID 25456733, 16924233
- DGCR5 (DiGeorge syndrome critical region gene 5): ExTRI2; PMID 31538334
- CFL1 (cofilin 1): ExTRI2; PMID 20188103
- PROX1 (prospero homeobox 1): ExTRI2; PMID 23391722
- PEPD (peptidase D): ExTRI2; PMID 26159719
- BACE1 (beta-secretase 1): ExTRI2; PMID 19581722
- ATP2A2 (ATPase sarcoplasmic/endoplasmic reticulum Ca2+ transporting 2): ExTRI2 (0 up, 2 down); PMID 16735677
- CLDN2 (claudin 2): ExTRI2 (1 up, 1 down); PMID 15308585
- CCN2 (cellular communication network factor 2): ExTRI2; PMID 25896016
- OCLN (occludin): ExTRI2 (1 up, 9 down); PMID 16924233, 10684259, 15308585, 15806147, 16338789, 19371764
- SPRY2 (sprouty RTK signaling antagonist 2): ExTRI2; PMID 16604287
- CXADR (CXADR cell adhesion molecule): ExTRI2; PMID 12727824
- CASP9 (caspase 9): ExTRI2 (0 up, 3 down); PMID 21637382, 12637563
- IRF3 (interferon regulatory factor 3): ExTRI2 (0 up, 2 down); PMID 32117232, 28179530
- BAX (BCL2 associated X, apoptosis regulator): ExTRI2 (0 up, 2 down); PMID 30382763, 18006502
- MYOG (myogenin): ExTRI2; PMID 10226782

Targets with no sign in the literature, given a positive sign by the database's default rules (36):
- KSR1 (kinase suppressor of ras 1): ExTRI2; PMID 15520853
- TWIST1 (twist family bHLH transcription factor 1): ExTRI2; PMID 32636458
- RHOA (ras homolog family member A): ExTRI2; PMID 20811643
- LCK (LCK proto-oncogene, Src family tyrosine kinase): ExTRI2; PMID 8898944
- SERPINE2 (serpin family E member 2): ExTRI2; PMID 21947785
- TERT (telomerase reverse transcriptase): ExTRI2; PMID 32123303
- TRAF3 (TNF receptor associated factor 3): ExTRI2; PMID 1708096, 8431846
- KCNN4 (potassium calcium-activated channel subfamily N member 4): ExTRI2; PMID 30808854
- YWHAQ (tyrosine 3-monooxygenase/tryptophan 5-monooxygenase activation protein theta): ExTRI2; PMID 33275809
- PXN (paxillin): ExTRI2; PMID 22225925
- MAP3K5 (mitogen-activated protein kinase kinase kinase 5): ExTRI2; PMID 11427728
- NR1H3 (nuclear receptor subfamily 1 group H member 3): ExTRI2; PMID 37186895
- SLC2A4 (solute carrier family 2 member 4): ExTRI2; PMID 8144513
- PRKDC (protein kinase, DNA-activated, catalytic subunit): ExTRI2; PMID 30106602
- OPRM1 (opioid receptor mu 1): ExTRI2; PMID 21235400
- ARHGEF7 (Rho guanine nucleotide exchange factor 7): ExTRI2; PMID 20363326
- CXCR5 (C-X-C motif chemokine receptor 5): ExTRI2; PMID 24330068
- HRAS (HRas proto-oncogene, GTPase): ExTRI2; PMID 9856997
- PHB1 (prohibitin 1): ExTRI2; PMID 27321184
- XIAP (X-linked inhibitor of apoptosis): ExTRI2; PMID 16964381
- PIM1 (Pim-1 proto-oncogene, serine/threonine kinase): ExTRI2; PMID 8543805
- BIK (BCL2 interacting killer): ExTRI2; PMID 24527759
- GATA4 (GATA binding protein 4): ExTRI2; PMID 24885948
- KLF10 (KLF transcription factor 10): ExTRI2; PMID 23994618
- PLEKHG5 (pleckstrin homology and RhoGEF domain containing G5): ExTRI2; PMID 20811643
- GPLD1 (glycosylphosphatidylinositol specific phospholipase D1): ExTRI2; PMID 12168089
- IL23A (interleukin 23 subunit alpha): ExTRI2; PMID 23916470
- EIF2AK3 (eukaryotic translation initiation factor 2 alpha kinase 3): ExTRI2; PMID 30904638
- CADM1 (cell adhesion molecule 1): ExTRI2; PMID 18794147
- CTAG2 (cancer/testis antigen 2): ExTRI2; PMID 35668458
- ARHGEF2 (Rho/Rac guanine nucleotide exchange factor 2): ExTRI2; PMID 20811643
- PPP1R12A (protein phosphatase 1 regulatory subunit 12A): ExTRI2; PMID 22225925
- PPARG (peroxisome proliferator activated receptor gamma): ExTRI2; PMID 37186895
- PPARA (peroxisome proliferator activated receptor alpha): ExTRI2; PMID 37186895
- SOCS1 (suppressor of cytokine signaling 1): ExTRI2; PMID 19617348
- DEPDC1B (DEP domain containing 1B): ExTRI2; PMID 37191806

Regulator: RAF1 (Raf-1 proto-oncogene, serine/threonine kinase)
